# Multisynthetase complex

Organism: Homo sapiens

## Subunits
Aspartate--tRNA ligase, cytoplasmic (DARS, UniProt P14868), EC 6.1.1.12. Catalyzes the specific attachment of an amino acid to its cognate tRNA in a 2 step reaction: the amino acid (AA) is first activated by ATP to form AA-AMP and then transferred to the acceptor end of the tRNA.
Eukaryotic translation elongation factor 1 epsilon-1 (EEF1E1, UniProt O43324). Positive modulator of ATM response to DNA damage.
Bifunctional glutamate/proline--tRNA ligase (EPRS, UniProt P07814), EC 6.1.1.17; 6.1.1.15. Catalyzes the attachment of the cognate amino acid to the corresponding tRNA in a two-step reaction: the amino acid is first activated by ATP to form a covalent intermediate with AMP and is then transferred to the acceptor end of the cognate tRNA. Component of the GAIT (gamma interferon-activated inhibitor of translation) complex which mediates interferon-gamma-induced transcript-selective translation inhibition in inflammation processes. Upon interferon-gamma activation and subsequent phosphorylation dissociates from the multisynthetase complex and assembles into the GAIT complex which binds to stem loop-containing GAIT elements in the 3'-UTR of diverse inflammatory mRNAs (such as ceruplasmin) and suppresses their translation.
Isoleucine--tRNA ligase, cytoplasmic (IARS, UniProt P41252), EC 6.1.1.5
Aminoacyl tRNA synthase complex-interacting multifunctional protein 2 (AIMP2, UniProt Q13155). Required for assembly and stability of the aminoacyl-tRNA synthase complex. Mediates ubiquitination and degradation of FUBP1, a transcriptional activator of MYC, leading to MYC down-regulation which is required for aveolar type II cell differentiation. Blocks MDM2-mediated ubiquitination and degradation of p53/TP53. Functions as a proapoptotic factor.
Lysine--tRNA ligase (KARS, UniProt Q15046), EC 6.1.1.6. Catalyzes the specific attachment of an amino acid to its cognate tRNA in a 2 step reaction: the amino acid (AA) is first activated by ATP to form AA-AMP and then transferred to the acceptor end of the tRNA. When secreted, acts as a signaling molecule that induces immune response through the activation of monocyte/macrophages. Catalyzes the synthesis of diadenosine oligophosphate (Ap4A), a signaling molecule involved in the activation of MITF transcriptional activity. Interacts with HIV-1 virus GAG protein, facilitating the selective packaging of tRNA(3)(Lys), the primer for reverse transcription initiation.
Leucine--tRNA ligase, cytoplasmic (LARS, UniProt Q9P2J5), EC 6.1.1.4. Catalyzes the specific attachment of an amino acid to its cognate tRNA in a two step reaction: the amino acid (AA) is first activated by ATP to form AA-AMP and then transferred to the acceptor end of the tRNA. Exhibits a post-transfer editing activity to hydrolyze mischarged tRNAs.
Methionine--tRNA ligase, cytoplasmic (MARS, UniProt P56192), EC 6.1.1.10
Glutamine--tRNA ligase (QARS, UniProt P47897), EC 6.1.1.18
Arginine--tRNA ligase, cytoplasmic (RARS, UniProt P54136), EC 6.1.1.19. Forms part of a macromolecular complex that catalyzes the attachment of specific amino acids to cognate tRNAs during protein synthesis. Modulates the secretion of AIMP1 and may be involved in generation of the inflammatory cytokine EMAP2 from AIMP1.
Aminoacyl tRNA synthase complex-interacting multifunctional protein 1 (AIMP1, UniProt Q12904). Non-catalytic component of the multisynthase complex. Stimulates the catalytic activity of cytoplasmic arginyl-tRNA synthase. Binds tRNA. Possesses inflammatory cytokine activity. Negatively regulates TGF-beta signaling through stabilization of SMURF2 by binding to SMURF2 and inhibiting its SMAD7-mediated degradation. Involved in glucose homeostasis through induction of glucagon secretion at low glucose levels. Promotes dermal fibroblast proliferation and wound repair. Regulates KDELR1-mediated retention of HSP90B1/gp96 in the endoplasmic reticulum. Plays a role in angiogenesis by inducing endothelial cell migration at low concentrations and endothelian cell apoptosis at high concentrations. Induces maturation of dendritic cells and monocyte cell adhesion. Modulates endothelial cell responses by degrading HIF-1A through interaction with PSMA7.